A KEGG ortholog group

Name of this ortholog: WD repeat-containing protein 38
KEGG ortholog K24745
Symbol: WDR38

Genes in model organisms
  Homo sapiens (human): WDR38
  Rattus norvegicus (rat): Wdr38
